Insulin receptor substrate 1 (IRS1, UniProt P35568)

Organism: Homo sapiens

Reactions it takes part in:
Insulin receptor substrate 1 => Insulin receptor substrate 1 with Phosphorylation; catalysed by Insulin receptor

Regulation:
Tyrosine-protein kinase JAK2 activates (+) Insulin receptor substrate 1
Insulin receptor substrate 1 activates (+) PI3K